A KEGG ortholog group

[Pathways]
FoxO signaling pathway (map04068)

[Diseases]
Rett syndrome (H00440)

[Functional classification]
KEGG Orthology (KO) > Brite Hierarchies > Protein families: genetic information processing > Transcription factors
Transcription factors > Eukaryotic type > Helix-turn-helix > Fork head/winged helix developmental regulators

This ortholog is forkhead box protein G.
KEGG ortholog K09385
Symbol: FOXG

[Genes in model organisms]
Homo sapiens (human): FOXG1
Mus musculus (house mouse): Foxg1
Drosophila melanogaster (fruit fly): slp2, fd19B
Caenorhabditis elegans (nematode): fkh-2
Rattus norvegicus (rat): Foxg1
Danio rerio (zebrafish): foxg1d, foxg1a, foxg1b, foxg1c

[References]
Murphy DB et al. Human brain factor 1, a new member of the fork head gene family. Genomics 21:551-7 (1994) PMID:7959731
Obendorf M et al. FoxG1, a member of the forkhead family, is a corepressor of the androgen receptor. J Steroid Biochem Mol Biol 104:195-207 (2007) doi:10.1016/j.jsbmb.2007.03.012
